EC 1.14.19.64: (S)-stylopine synthase

Other names: (S)-cheilanthifoline oxidase (methylenedioxy-bridge-forming)
Class: Oxidoreductases (EC 1.-.-.-) > Acting on paired donors, with incorporation or reduction of molecular oxygen. The oxygen incorporated need not be derived from O2 (EC 1.14.-.-) > With oxidation of a pair of donors resulting in the reduction of molecular oxygen to two molecules of water (EC 1.14.19.-)
Reaction catalysed:
- (S)-cheilanthifoline + reduced [NADPH--hemoprotein reductase] + O2 = (S)-stylopine + oxidized [NADPH--hemoprotein reductase] + 2 H2O + H(+)
Rhea reactions: (S)-cheilanthifoline + reduced [NADPH--hemoprotein reductase] + O2 = (S)-stylopine + oxidized [NADPH--hemoprotein reductase] + 2 H2O + H(+) (RHEA:13773)
Comments:
- A cytochrome P450 (heme-thiolate) protein catalyzing an oxidative reaction that does not incorporate oxygen into the product.
- Forms the second methylenedioxy bridge of the protoberberine alkaloid stylopine from oxidative ring closure of adjacent phenolic and methoxy groups of cheilanthifoline.
- Formerly EC 1.1.3.32 and EC 1.14.21.1.
Cofactors recorded on its proteins: heme (3)
Pathways recorded on its proteins:
- Alkaloid biosynthesis (2)

Swiss-Prot proteins (3 in 2 organisms):
- Argemone mexicana (Mexican prickly poppy): CYP719A13 (B1NF19)
- Eschscholzia californica (California poppy): CYP719A2 (Q50LH3), CYP719A3 (Q50LH4)
